Organism: Xylella fastidiosa (strain M12)

Member: 2-dehydro-3-deoxyphosphooctonate aldolase, gene kdsA (Xfasm12_0615), UniProt B0U657, EC 2.5.1.55
  D-arabinose 5-phosphate + phosphoenolpyruvate + H2O = 3-deoxy-alpha-D-manno-2-octulosonate-8-phosphate + phosphate [RHEA:14053]
  Location: Cytoplasm
  Evidence for the pathway: by sequence model
Member: 3-deoxy-manno-octulosonate cytidylyltransferase, gene kdsB (Xfasm12_1327), UniProt B0U330, EC 2.7.7.38
  3-deoxy-alpha-D-manno-oct-2-ulosonate + CTP = CMP-3-deoxy-beta-D-manno-octulosonate + diphosphate [RHEA:23448]
  Location: Cytoplasm
  Evidence for the pathway: by sequence model

Pathway: lipopolysaccharide biosynthesis (bacterial outer membrane biogenesis) in Xylella fastidiosa (strain M12).
